Heme O biosynthesis in Legionella pneumophila (strain Paris)

Class: Porphyrin-containing compound metabolism

Sub-pathway: heme O from protoheme
Step 1 of 1: Protoheme IX farnesyltransferase, gene cyoE (lpp0479), UniProt Q5X7X6, EC 2.5.1.141
  heme b + (2E,6E)-farnesyl diphosphate + H2O = Fe(II)-heme o + diphosphate [RHEA:28070]
  Location: Cell inner membrane; Multi-pass membrane protein
  Evidence for the pathway: by sequence model
